Reaction: 9-ribosyl-trans-zeatin 5'-diphosphate (MNXM3721) + phosphate (MNXM9) = 9-ribosyl-trans-zeatin 5'-triphosphate (MNXM5963)
Not balanced or not checked.
Compounds:
- 9-ribosyl-trans-zeatin 5'-diphosphate (MNXM3721; chebi:87950), C15H20N5O11P2, charge -3, SMILES C/C(=C\CNC1=NC=NC2=C1N=CN2[C@@H]1O[C@H](COP(=O)([O-])OP(=O)([O-])[O-])[C@@H](O)[C@H]1O)CO
- phosphate (MNXM9; chebi:43474), HO4P, charge -2, SMILES [H]OP(=O)([O-])[O-]
- 9-ribosyl-trans-zeatin 5'-triphosphate (MNXM5963; chebi:87953), C15H20N5O14P3, charge -4, SMILES C/C(=C\CNC1=NC=NC2=C1N=CN2[C@@H]1O[C@H](COP(=O)([O-])OP(=O)([O-])OP(=O)([O-])[O-])[C@@H](O)[C@H]1O)CO

The same reaction in each source database:
- ModelSEED: trans-Zeatin riboside triphosphate = Phosphate + trans-Zeatin riboside diphosphate

Names: RXN-4310; reac_763

Source identifiers: ModelSEED rxn30832
MetaNetX MNXR179450
